ERR, estrogen-related receptor (Drosophila melanogaster)

Lipid-related gene in the LIPID MAPS Proteome Database (LMP008927). Gene ID 38912. UniProt Q9VSE9, Q8WS79.

Synonyms: CG7404; dERR; Dmel\CG7404; NR3B4
Map Location: 66B11-66B11
Similarity: Belongs to the nuclear hormone receptor family.
Similarity: Belongs to the nuclear hormone receptor family. NR3 subfamily.
Similarity: Contains nuclear receptor DNA-binding domain.
Subcellular Location: Nucleus .
GO function: ligand-activated sequence-specific DNA binding RNA polymerase II transcription factor activity (NAS); sequence-specific DNA binding (IEA); steroid binding (IEA); steroid hormone receptor activity (IEA); zinc ion binding (IEA)
GO process: carbohydrate metabolic process (IDA); intracellular receptor signaling pathway (NAS)
GO component: nucleus (IEA)
Domains: Nuclear hormone receptor, ligand-binding; Nuclear hormone receptor, ligand-binding, core; Oestrogen receptor/oestrogen-related receptor; Oestrogen-related receptor; Steroid hormone receptor; Zinc finger, NHR/GATA-type; Zinc finger, nuclear hormone receptor-type